A mathematical model

Compartments: Intestine (size 1); Liver Cell (size 1); default (size 1)

Species
- UGT1A10 [default]: symbol species_0; initial 0; GeneID 54575
- Irinotecan [Intestine]: symbol species_1; initial 0; CHEBI:80630
- ABCC1 [default]: symbol species_2; initial 0; GeneID 4363
- APC [Liver Cell]: symbol species_3; initial 0; PubChem 10077584
- Neutropenia [default]: symbol species_4; initial 0
- NPC1 [Liver Cell]: symbol species_5; initial 0; GeneID 4864
- SLCO1B1 [Liver Cell]: symbol species_6; initial 0; GeneID 10599
- ABCC2 [default]: symbol species_7; initial 0; GeneID 1244
- NPC1 [Liver Cell]: symbol species_8; initial 0; OMIM:257220. NIEMANN-PICK DISEASE, TYPE C1
- ca8b0 [Liver Cell]: symbol species_9; initial 0
- ABCC1 [Liver Cell]: symbol species_10; initial 0; GeneID 4363
- CES2 [default]: symbol species_11; initial 0; GeneID 8824
- SN-38G [Liver Cell]: symbol species_12; initial 0; CHEBI:8990
- SN-38 [Liver Cell]: symbol species_13; initial 0; CHEBI:8988
- SN-38G [Intestine]: symbol species_14; initial 0; CHEBI:8990
- ABCC2 [Liver Cell]: symbol species_15; initial 0; GeneID 1244
- SN-38 [Intestine]: symbol species_16; initial 0; CHEBI:8988
- CES1 [default]: symbol species_17; initial 0; GeneID 1066
- CES2 [default]: symbol species_18; initial 0; GeneID 8824
- Diarrhea [default]: symbol species_19; initial 0
- ebd3a [Intestine]: symbol species_20; initial 0
- CYP3A5 [default]: symbol species_21; initial 0; GeneID 1577
- CES1 [default]: symbol species_22; initial 0; GeneID 1066
- afef5 [Liver Cell]: symbol species_23; initial 0
- CYP3A4 [default]: symbol species_24; initial 0; GeneID 1576
- Irinotecan [default]: symbol species_25; initial 0; CHEBI:80630
- c28da [Intestine]: symbol species_26; initial 0
- SN-38 [default]: symbol species_27; initial 0; CHEBI:8988
- UGT1A1 [default]: symbol species_28; initial 0; GeneID 54658
- ee5f0 [Liver Cell]: symbol species_29; initial 0
- UGT1A1 [default]: symbol species_30; initial 0; GeneID 54658
- CES1 [default]: symbol species_31; initial 0; GeneID 1066
- Irinotecan [Liver Cell]: symbol species_32; initial 0; CHEBI:80630
- UGT1A9 [default]: symbol species_33; initial 0; GeneID 54600
- CES1 [default]: symbol species_34; initial 0; GeneID 1066
- ABCC1 [default]: symbol species_35; initial 0; GeneID 4363
- CES2 [default]: symbol species_36; initial 0; GeneID 8824
- a3628 [Liver Cell]: symbol species_37; initial 0
- CYP3A5 [default]: symbol species_38; initial 0; GeneID 1577
- CYP3A4 [default]: symbol species_39; initial 0; GeneID 1576
- d7fa2 [default]: symbol species_40; initial 0
- CES2 [default]: symbol species_41; initial 0; GeneID 8824
- ABCC2 [default]: symbol species_42; initial 0; GeneID 1244
- d1057 [Liver Cell]: symbol species_43; initial 0
- a97ed [Liver Cell]: symbol species_44; initial 0
- ABCG2 [default]: symbol species_45; initial 0; GeneID 9429
- CYP3A4 [Liver Cell]: symbol species_46; initial 0; GeneID 1576
- M4 [Liver Cell]: symbol species_47; initial 0. molecular weight, 558
- BCHE [default]: symbol species_48; initial 0; GeneID 590
- d6b18 [Liver Cell]: symbol species_49; initial 0

Reactions
1. d5590 (biochemical reaction): SN-38G [Liver Cell] + ABCC2 [Liver Cell] => SN-38G [Intestine]
2. c4e2c (biochemical reaction): Irinotecan [Liver Cell] => NPC1 [Liver Cell] (species_5)
   catalyst: ee5f0 [Liver Cell]
   PMID 10815927, PMID 11602529
3. b414d (biochemical reaction): NPC1 [Liver Cell] (species_5) + d6b18 [Liver Cell] => SN-38 [Liver Cell]
4. dfc34 (catalysis): NPC1 [Liver Cell] (species_5) => NPC1 [Liver Cell] (species_8)
5. d5fe6 (biochemical reaction): SN-38 [default] => Neutropenia [default]
6. aac68 (biochemical reaction): SN-38G [Intestine] => SN-38 [Intestine]
7. a87c6 (biochemical reaction): SN-38 [Intestine] => Diarrhea [default]
8. f4540 (biochemical reaction): Irinotecan [Liver Cell] => SN-38 [Liver Cell]
   catalyst: afef5 [Liver Cell]
   PMID 12960109
9. e9631 (biochemical reaction): Irinotecan [Liver Cell] + ca8b0 [Liver Cell] => Irinotecan [Intestine]
   PMID 14646693
10. d6434 (biochemical reaction): SN-38 [default] + SLCO1B1 [Liver Cell] => SN-38 [Liver Cell]
   PMID 15608127
11. febf4 (biochemical reaction): Irinotecan [Liver Cell] => M4 [Liver Cell]
   catalyst: d1057 [Liver Cell]
   PMID 10815927, PMID 11602529
12. c1e2c (biochemical reaction): Irinotecan [Liver Cell] => APC [Liver Cell]
   catalyst: CYP3A4 [Liver Cell]
   PMID 10815927, PMID 11602529
13. a5b4c (biochemical reaction): Irinotecan [default] => SN-38 [default]
   catalyst: d7fa2 [default]
   PMID 10197614
14. b2ae0 (biochemical reaction): SN-38 [Intestine] + c28da [Intestine] => SN-38G [Intestine]
   PMID 12893990
15. b709c (biochemical reaction): Irinotecan [Intestine] + ebd3a [Intestine] => SN-38 [Intestine]
   PMID 12960109
16. a4c48 (biochemical reaction): SN-38 [Liver Cell] => SN-38G [Liver Cell]
   catalyst: a3628 [Liver Cell]
   PMID 11990381, PMID 12181437, PMID 9466980, PMID 12730278
17. d6a1f (biochemical reaction): SN-38 [Liver Cell] + a97ed [Liver Cell] => SN-38 [Intestine]
   PMID 12810652
18. cd671 (biochemical reaction): SN-38 [Liver Cell] + ABCC1 [Liver Cell] => SN-38 [default]
   PMID 10220571
19. ea697 (biochemical reaction): Irinotecan [default] => Irinotecan [Liver Cell]

This is WP229 (SBML model, repository BiGCAT-UM/imd-pathway-curation).



Physiological Process This pathway shows the biotransformation of the chemotherapy prodrug irinotecan to form the active metabolite SN-38, an inhibitor of DNA topoisomerase I. SN-38 is primarily metabolized to the inactive SN-38 glucuronide by UGT1A1, the isoform catalyzing bilirubin glucuronidation. Irinotecan is used in the treatment of metastatic colorectal cancer, small cell lung cancer and several other solid tumors. There is large interpatient variability in response to irinotecan, as well as severe side effects such as diarrhea and neutropenia, which might be explained in part by genetic variation in the metabolic enzymes and transporters depicted here. Well-known variants to effect this pathway are the promoter polymorphic repeat in UGT1A1 (UGT1A1*28) and the 1236C>T polymorphism in ABCB1. While UGT1A1*28 genotype has been associated with toxicity, further evidence is needed to describe the roles of ABCB1 variants in toxicity.
Source: [http://www.pharmgkb.org/search/pathway/irinotecan/liver.jsp PharmGkb]
Proteins on this pathway have targeted assays available via the [https://assays.cancer.gov/available_assays?wp_id=WP229 CPTAC Assay Portal]
[CONVERSION:aac68] Curved connections are not supported. [ARROW:cd671] Curved connections are not supported. [ARROW:d6a1f] Curved connections are not supported. [ARROW:f4540] Curved connections are not supported. [Label:f96b9] Label cannot be part of reaction. Tranforming to Unknown [Label:d64] Label cannot be part of reaction. Tranforming to Unknown [Label:fad] Label cannot be part of reaction. Tranforming to Unknown